Ubiquinone biosynthesis in Burkholderia pseudomallei (strain 1106a)

Class: Cofactor biosynthesis

Member: 3-demethoxyubiquinol 3-hydroxylase, gene coq7 (BURPS1106A_3560), UniProt A3NZM5, EC 1.14.99.60
  a 5-methoxy-2-methyl-3-(all-trans-polyprenyl)benzene-1,4-diol + AH2 + O2 = a 3-demethylubiquinol + A + H2O [RHEA:50908]
  Cofactors: Fe cation
  Location: Cell membrane; Peripheral membrane protein
  Function: Catalyzes the hydroxylation of 2-nonaprenyl-3-methyl-6-methoxy-1,4-benzoquinol during ubiquinone biosynthesis.
  Evidence for the pathway: by sequence model
Member: 4-hydroxybenzoate octaprenyltransferase, gene ubiA (BURPS1106A_3350), UniProt A3NZ16, EC 2.5.1.39
  all-trans-octaprenyl diphosphate + 4-hydroxybenzoate = 4-hydroxy-3-(all-trans-octaprenyl)benzoate + diphosphate [RHEA:27782]
  Cofactors: Mg(2+)
  Location: Cell inner membrane; Multi-pass membrane protein
  Evidence for the pathway: by sequence model
Member: Ubiquinone/menaquinone biosynthesis C-methyltransferase UbiE, gene ubiE (BURPS1106A_0683), UniProt A3NRJ4, EC 2.1.1.163, 2.1.1.201
  a 2-demethylmenaquinol + S-adenosyl-L-methionine = a menaquinol + S-adenosyl-L-homocysteine + H(+) [RHEA:42640]
  a 2-methoxy-6-(all-trans-polyprenyl)benzene-1,4-diol + S-adenosyl-L-methionine = a 5-methoxy-2-methyl-3-(all-trans-polyprenyl)benzene-1,4-diol + S-adenosyl-L-homocysteine + H(+) [RHEA:28286]
  Evidence for the pathway: by sequence model
Regulator: Probable protein kinase UbiB, gene ubiB (BURPS1106A_0686), UniProt A3NRJ7, EC 2.7.-.-
  Location: Cell inner membrane; Single-pass membrane protein
  Function: Is probably a protein kinase regulator of UbiI activity which is involved in aerobic coenzyme Q (ubiquinone) biosynthesis.
